Methomyl
Ovis aries, Comparative Toxicogenomics Database, MeSH D008724

Methomyl results in decreased activity of protein:
- ACHE (PMID 9397501)
